Pathway: L-isoleucine biosynthesis
Organism: Cellvibrio japonicus (strain Ueda107) (Pseudomonas fluorescens subsp. cellulosa)

Class: Amino-acid biosynthesis

Sub-pathway: L-isoleucine from 2-oxobutanoate
Step 2 of 4: Ketol-acid reductoisomerase (NADP(+)), gene ilvC (CJA_0668), UniProt B3PK17, EC 1.1.1.86
  (2R)-2,3-dihydroxy-3-methylbutanoate + NADP(+) = (2S)-2-acetolactate + NADPH + H(+) [RHEA:22068]
  (2R,3R)-2,3-dihydroxy-3-methylpentanoate + NADP(+) = (S)-2-ethyl-2-hydroxy-3-oxobutanoate + NADPH + H(+) [RHEA:13493]
  Cofactors: Mg(2+)
  Function: Involved in the biosynthesis of branched-chain amino acids (BCAA). Catalyzes an alkyl-migration followed by a ketol-acid reduction of (S)-2-acetolactate (S2AL) to yield (R)-2,3-dihydroxy-isovalerate. In the isomerase reaction, S2AL is rearranged via a Mg-dependent methyl migration to produce 3-hydroxy-3-methyl-2-ketobutyrate (HMKB). In the reductase reaction, this 2-ketoacid undergoes a metal-dependent reduction by NADPH to yield (R)-2,3-dihydroxy-isovalerate.
  Evidence for the pathway: by sequence model
Step 3 of 4: Dihydroxy-acid dehydratase, gene ilvD (CJA_0477), UniProt B3PIW6, EC 4.2.1.9
  (2R)-2,3-dihydroxy-3-methylbutanoate => 3-methyl-2-oxobutanoate + H2O [RHEA:24809]
  (2R,3R)-2,3-dihydroxy-3-methylpentanoate => (S)-3-methyl-2-oxopentanoate + H2O [RHEA:27694]
  Cofactors: [2Fe-2S] cluster, Mg(2+)
  Evidence for the pathway: by sequence model
